EC 5.6.2.1: DNA topoisomerase (BRENDA) (part 10 of 16)
Reaction: ATP-independent breakage of single-stranded DNA, followed by passage and rejoining
pH optimum in Escherichia coli: 8 (wild-type enzyme, relaxation activity) [Perry 2002]; 8.5 (mutant enzymes H365Q, H365A, H365N, H365D, H365E and H365R, relaxation activity) [Perry 2002]; When glycerol is used as the cryoprotectant (Form II) at a pH at or below 7, enzyme molecules in the asymmetric unit are found in different conformations, with each one deviating from the apo-form of Escherichia coli topoisomerase III. Crystals soaked in 25% glycerol and at pH 8.0 result in a third structure revealing one molecule in the open conformation with the ssDNA fully binding and the other molecule in an intermediate conformation, where the enzyme is mostly closed, the ssDNA is also in an intermediate conformation between the closed and open forms, and a helix forming part of the groove has shifted [Changela 2007]; 5.5 (While wild-type enzyme is active at pH 5.5, S10A mutant requires pH to be elevated to 6.0 for relaxation activity to be observed, suggesting a protonation event between pH 5.56.0 in the S10A mutant to influence the activity) [Strahs 2006]; 8 (DNA relaxation assay at) [Annamalai 2009]; 8 (assay at) [Narula 2011, Lu 2011, Cheng 2014, Terekhova 2012, Narula 2012]; 7.9 (assay at) [Xu 2011]
pH range in Escherichia coli: 5.5-8 (solved crystal structures of wild-type Escherichia coli topoisomerase III bind to an eight-base ssDNA molecule in three different pH environments. A low pH of the crystallization environment (pH 5.5) inhibits the wild-type enzyme from cleaving its substrate. At pH 7.0, the overall conformation of each molecule in the asymmetric unit remains the same as that observed at pH 5.5. In the pH 8 structure, one of the molecules is in the open conformation and the other in the intermediate conformation, but no cleavage is observed. In all, there are seven different closed structures: one of the molecules in the asymmetric unit in each of the five different conditions (Form I pH 5.5 and 7.0 and Form II pH 5.5, 7.0, and 8.0), and two additional closed complexes in the glucose or Form I crystals. At a pH below 8, crystals cryo-protected with glycerol show one monomer in the closed conformation and one in the open conformation) [Changela 2007]
Temperature optimum in Escherichia coli: 37 °C (DNA relaxation assay at) [Annamalai 2009]; 37 °C (assay at) [Narula 2011, Xu 2011, Lu 2011, Cheng 2014, Terekhova 2012, Narula 2012]
Crystal structure in Escherichia coli: hanging-drop vapor-diffusion method, fragment of the enzyme comprising residues 214-477 [Feinberg 1999]; structure solved at 3.0 A resolution [Mondragon 1999]; expressed in Escherichia coli BL21 cells and purified. Wild type enzyme+ssDNA complex crystallize under the same conditions that produce crystals of the Escherichia coli topoisomerase III (Y328F)+ssDNA complex. The new crystals grow in a different crystal form. In the new crystals, there are two molecules in the asymmetric unit almost related by a 2-fold axis [Changela 2007]; D111N mutant topoisomerase I catalytic domain, residues 2-695, in covalent complex with a cleaved single-stranded oligonucleotide substrate, X-ray diffraction structure determination and analysis at 2.3 A resolution [Zhang 2011]
Cloning in Escherichia coli: expression of the recombinant ETOP is induced in Escherichia coli BL21AI [Sorokin 2008]; expression of His-tagged wild-type and mutant enzymes in Escherichia coli strain BL21AI [Narula 2011]; expression in Escherichia coli strain RLM1180/pTI-1 [Xu 2011]; expression of YrdD protein, the homologue of the topoisomerase I C-terminal region, that contains only iron or zinc by expressing the protein in Escherichia coli cells grown in the M9 minimal media supplemented with either iron or zinc, respectively [Cheng 2014]; gene topA, the gene is controlled by four promoters recognized by sigma32 and sigmas in addition to sigma70 [Liu 2011b]; gene topA, expression in Escherichia coli strain BL21(DE3) [Terekhova 2012]
Purification in Escherichia coli: by combination of phosphocellulose, hydroxylapitite and ssDNA agarose column chromatography as described elsewhere [Strahs 2006]; single-stranded DNA cellulose column [Sorokin 2008]; recombinant His-tagged wild-type and mutant enzymes from Escherichia coli strain BL21AI by nickel affinity chromatography [Narula 2011]; recombinant enzyme by polymin P and ammonium sulfate fractionations, cation- and anion-exchange chromatography, purified DNA topoisomerase I is free of DNase contamination, method development, overview [Xu 2011]
Application in Escherichia coli: medicine (bacterial topoisomerase I is a therapeutic target) [Liu 2011b]
Names used in Escherichia coli: topoisomerase III [Mondragon 1999]; topoisomerase IV [Crisona 2006]; topoIV [Crisona 2006]; DNA topoisomerase III (belongs to the type IA family of DNA topoisomerases) [Changela 2007]; DNA topoisomerase I [Strahs 2006, Annamalai 2009, Xu 2011, Tiwari 2016, Ranjan 2017]; Topoisomerase I [Strahs 2006, Cheng 2009, Sorokin 2008, Narula 2011, Zhang 2011, Terekhova 2013, Lu 2011, Liu 2011b, Terekhova 2012, Narula 2012]; EcTOP [Cheng 2009]; ETOP [Sorokin 2008]; type IA topoisomerase [Narula 2011, Terekhova 2013]; TopA [Lu 2011]; topoisomerase I homolog [Cheng 2014]; YrdD [Cheng 2014]; Topo I [Terekhova 2012]; topoI [Tiwari 2016, Ranjan 2017]

Protein in Vaccinia virus: studied in [Shuman 1987, Shuman 1988, Gellert 1981, Andersen 1996, Shaffer 1987, Krogh 2001, Kwon 2004, Gao 2005, Kamau 2004, Nagarajan 2007, Bond 2006, Stahley 2010]; produced in Escherichia coli BL21 [Tian 2004]
Reaction and mechanism in Vaccinia virus: ATP-independent breakage of single-stranded DNA, followed by passage and rejoining (Vaccinia DNA topoisomerase (vTopo) catalyzes highly specific nucleophilic substitution at a single phosphodiester linkage in the pentapyrimidine recognition sequence 5'-(C/T)+5C4+C3+T+2T+1pN-1 using an active-site tyrosine nucleophile, thereby expelling a 5'hydroxyl leaving group of the DNA. Equilibrium binding and cleavage measurements. Cleavage reactions and modified substrates for vTopo, kinetic and thermodynamic parameters for variable length vTopo substrates with guanine base substitutions and deletions are shown) [Nagarajan 2007]
Natural substrates and products in Vaccinia virus: enzyme controls the topological state of DNA [Gellert 1981, Andersen 1996]; type I DNA topoisomerase from vaccinia virus, vTopo, forms a reversible covalent 3'-phosphotyrosyl linkage with a single strand of duplex DNA at the preferred sequence 5'-(C/T) CCTTp-/-N-1N-2N-3-3'. Site-specific DNA cleavage and ligation chemistry. Oscillation between an open and closed state of the covalently bound enzyme is likely important for regulating the number of DNA superhelical turns that are removed during the lifetime of the covalent complex with supercoiled substrates [Stahley 2010]
Substrates and products in Vaccinia virus: supercoiled DNA -> relaxed closed circular DNA (relaxation) [Shuman 1987, Shuman 1988, Gellert 1981, Andersen 1996, Shaffer 1987]; supercoiled DNA -> relaxed closed circular DNA (positive and negative supercoiled DNA) [Shuman 1988, Gellert 1981, Shaffer 1987]; supercoiled DNA -> relaxed closed circular DNA (rather weak sequence specificity) [Andersen 1996]; supercoiled DNA -> relaxed closed circular DNA (when oligonucleotide DNA duplexes are used as substrates, the generated cleavage complex contains an active enzyme, which is able to ligate the cleaved DNA to a variety of DNA fragments containing a free 5'-OH end) [Andersen 1996]; supercoiled DNA -> relaxed closed circular DNA (single-strand of DNA double helix) [Andersen 1996]; enzyme makes a single strand break and forms a covalent bond through the 3'-end of the broken strand [Shaffer 1987]; negatively supercoiled DNA -> ? [Krogh 2001]; the vaccinia type I DNA topoisomerase exhibits a strong site-specific ribonuclease activity when provided a DNA substrate that contains a single uridine ribonucleotide within a duplex DNA containing the sequence 5'CCCTU3'. The reaction involves two steps: attack of the active site tyrosine nucleophile followed by nucleophilic attack of the uridine 2'-hydroxyl to release the covalently tethered enzyme [Kwon 2004]; when Vaccinia topoisomerase I is present with relaxed DNA in the presence of enrofloxacin (inhibitor of relaxation activity), it executes the reverse reaction, supercoiling the DNA [Kamau 2004]; remote phosphate contacts trigger assembly of the active site of DNA topoisomerase IB [Tian 2004]
Metals and ions in Vaccinia virus: Ca2+ (stimulates) [Shuman 1988]; Co2+ (stimulates) [Shuman 1988]; Mg2+ (stimulates) [Shuman 1988, Shaffer 1987]; Mg2+ (optimal concentration is about 5 mM) [Shuman 1988]; Mn2+ (stimulates) [Shuman 1988]; Na+ (monovalent cation required, in presence of EDTA optimal activity between 100 and 250 mM NaCl) [Shuman 1988]; Mg2+ [Gellert 1981]; Mg2+ (no requirement for Mg2+) [Andersen 1996]
Activators (+) in Vaccinia virus: spermidine (enhances relaxation activity) [Shuman 1988]
Inhibitors (-) in Vaccinia virus: camptothecins (no inhibition) [Shuman 1988]; Cu2+ [Shuman 1988]; Zn2+ [Shuman 1988]; camptothecins [Andersen 1996]; ATP [Shaffer 1987]; Berenil [Shaffer 1987]; coumermycin (coumermycin A1) [Shaffer 1987]; Nalidixic acid [Shaffer 1987]; novobiocin [Shaffer 1987]; (1-phenyl-ethylideneamino)-acetic acid (0.05 mM, 53% vTopo RNase activity remaining, 10% cTopo relaxation activity remaining) [Kwon 2004]; (2-hydroxy-naphthalen-1-yl)-acetic acid (0.05 mM, 48% vTopo RNase activity remaining) [Kwon 2004]; (3-hydroxy-4-thiocyanato-benzylsulfanyl)-acetic acid (0.05 mM, 45% vTopo RNase activity remaining) [Kwon 2004]; 2-(2-nitro-vinyl)-1H-indole (0.05 mM, 54% vTopo Rnase activity remaining) [Kwon 2004]; 2-(furan-2-carbonyl)-3-(pyridin-2-ylamino)-acrylonitrile (0.05 mM, 28% vTopo RNase activity remaining; 0.05 mM, 7% vTopo RNase activity remaining, 2% cTopo relaxation activity remaining) [Kwon 2004]; 3,5-bis-dimethylaminomethyl-benzene-1,2-diol (0.05 mM, 52% vTopo RNase activity remaining, 30% cTopo relaxation activity remaining) [Kwon 2004]; 3-(5-phenyl-1H-pyrrol-2-yl)-propanoic acid (0.05 mM, 35% vTopo RNase activity remaining) [Kwon 2004]; 3-benzo[1,3]dioxol-5-yl-1,1,1-trihydroxy-2-oxopropanoic acid (0.05 mM, 9% vTopo RNase activity remaining, 8% cTopo relaxation activity remaining) [Kwon 2004]; 3-benzo[1,3]dioxol-5-yl-2-oxopropionic acid (potent inhibitor of the enzyme from vaccinia virus, does not inhibit the human enzyme) [Kwon 2004]; 3-[4-(1-ethyl-2-methyl-propenyl)-phenoxy]-benzoic acid (0.05 mM, 33% vTopo RNase activity remaining) [Kwon 2004]; 4,4'-dimethyl-biphenyl-2,5,2',5'-tetraol (0.05 mM, 30% vTopo RNase activity remaining) [Kwon 2004]; 4-(1-methylaminomethylsulfanyl-ethyl)-benzene-1,2-diol (0.05 mM, 27% vTopo RNase activity remaining) [Kwon 2004]; S-Dimethylaminomethyl-N-(3,3,3-trichloro-1-hydroxy-prop-1-yl)-isothiourea (0.05 mM, 28% vTopo RNase activity remaining) [Kwon 2004]; enrofloxacin (inhibits DNA relaxation.When Vaccinia topoisomerase I is present with relaxed DNA in the presence of enrofloxacin, it executes the reverse reaction, supercoiling the DNA) [Kamau 2004]; 1,2'-binaphthalene-7',8-dicarboxylic acid (does not inhibit supercoil relaxation at 10 microM concentration. IC90 (compound concentration at which 90% or higher inhibition is observed) 2 microM, using high-throughput screen, relaxation inhibition 0%) [Bond 2006]; 1,3-bis(4-amino-2-methylquinolin-6-yl)urea (IC90 (compound concentration at which 90% or higher inhibition is observed) 2 microM, using high-throughput screen, relaxation inhibition 40%) [Bond 2006]
Inhibitors (-) in Vaccinia virus: 1-(3,4-dihydroxybenzyl)isoquinoline-6,7-diol (IC90 (compound concentration at which 90% or higher inhibition is observed) 10 microM, using high-throughput screen, relaxation inhibition 80%) [Bond 2006]; 1-[3-[(dicyclohexylamino)methyl]-2,4-dihydroxyphenyl]ethanone (IC90 (compound concentration at which 90% or higher inhibition is observed) 100 microM, using high-throughput screen, relaxation inhibition 50%) [Bond 2006]; 17-beta-3-oxo-18-Norandrost-4-ene-17-carboxylic acid-4-bromo-benzene sulfonic acid ester (shows significant inhibition of plasmid supercoil relaxation even at 100 nM concentrations. IC90 (compound concentration at which 90% or higher inhibition is observed) 0.5 microM, using high-throughput screen, relaxation inhibition 50%) [Bond 2006]; 2-methylidenebutanedioic acid (IC90 (compound concentration at which 90% or higher inhibition is observed) 10 microM, using high-throughput screen, relaxation inhibition 100%) [Bond 2006]; 2-[[2-(3,4-dihydroxyphenyl)-5,7-dihydroxy-3,4-dihydro-2H-chromen-3-yl]oxy]-2-(3,4,5-trihydroxyphenyl)-3,4-dihydro-2H-chromene-3,4,5,7-tetrol (IC90 (compound concentration at which 90% or higher inhibition is observed) 0.5 microM, using high-throughput screen, relaxation inhibition 70%; IC90 (compound concentration at which 90% or higher inhibition is observed) 1 microM, using high-throughput screen, relaxation inhibition 100%) [Bond 2006]; 4,4',4'',4'''-ethane-1,1,2,2-tetrayltetrakis(2,6-dichlorophenol) (IC90 (compound concentration at which 90% or higher inhibition is observed) 10 microM, using high-throughput screen, relaxation inhibition 60%) [Bond 2006]; 4,4-bis(3,5-dibromo-4-hydroxyphenyl)pentanoic acid (IC90 (compound concentration at which 90% or higher inhibition is observed) 1 microM, using high-throughput screen, relaxation inhibition 100%) [Bond 2006]; 4-[(2-carboxyphenyl)carbonyl]benzene-1,2-dicarboxylic acid (IC90 (compound concentration at which 90% or higher inhibition is observed) 1 microM, using high-throughput screen, relaxation inhibition 100%) [Bond 2006]; 4-[(6-chloro-2-methoxyacridin-9-yl)amino]-2-[(4-methylpiperazin-1-yl)methyl]phenol (IC90 (compound concentration at which 90% or higher inhibition is observed) 100 microM, using high-throughput screen, relaxation inhibition 100%) [Bond 2006]; 4-[[(2-fluorophenyl)carbamoyl]amino]benzenesulfonamide (IC90 (compound concentration at which 90% or higher inhibition is observed) 100 microM, using high-throughput screen, relaxation inhibition 40%) [Bond 2006]
Inhibitors (-) in Vaccinia virus: 4-[[2-(6-amino-8-oxo-1,2,3,4,5,8-hexahydropyrido[2,3-b]pyrazin-2-yl)ethyl]amino]benzoic acid (IC90 (compound concentration at which 90% or higher inhibition is observed) 100 microM, using high-throughput screen, relaxation inhibition 100%) [Bond 2006]; 5,5'-(1,1'-dihydroxy-8,8'-dimethoxy-6,6'-dimethyl-2,2'-binaphthalene-4,4'-diyl)bis(1,3-dimethyl-1,2,3,4-tetrahydroisoquinoline-6,8-diol) (IC90 (compound concentration at which 90% or higher inhibition is observed) 10 microM, using high-throughput screen, relaxation inhibition 40%) [Bond 2006]; 5-(2,2-dimethyl-1,3-dioxolan-4-yl)-2,2-dimethyl-6-[(4-methylphenyl)sulfonyl]tetrahydrofuro[2,3-d][1,3]dioxole (shows significant inhibition of plasmid supercoil relaxation even at 100 nM concentrations. IC90 (compound concentration at which 90% or higher inhibition is observed) 1 microM, using high-throughput screen, relaxation inhibition 50%) [Bond 2006]; 5-[[3-(dimethylamino)propyl]amino]-3-methylpyrimido[4,5-b]quinoline-2,4(3H,4aH)-dione (IC90 (compound concentration at which 90% or higher inhibition is observed) 5 microM, using high-throughput screen, relaxation inhibition 70%) [Bond 2006]; 7,8-dimethoxy-2-pyridin-4-yl-4H-chromen-4-one (IC90 (compound concentration at which 90% or higher inhibition is observed) 10 microM, using high-throughput screen, relaxation inhibition 100%) [Bond 2006]; biphenyl-3,4'-diylbis(arsonic acid) (shows significant inhibition of plasmid supercoil relaxation even at 100 nM concentrations. IC90 (compound concentration at which 90% or higher inhibition is observed) 0.1 microM, using high-throughput screen, relaxation inhibition 50%) [Bond 2006]; dibiphenyl-4-yl(hydroxy)acetic acid (IC90 (compound concentration at which 90% or higher inhibition is observed) 1 microM, using high-throughput screen, relaxation inhibition 100%) [Bond 2006]; dihydroxy[4-[(2-hydroxyethyl)sulfamoyl]phenyl]oxoantimonate(2-) (does not inhibit supercoil relaxation at 10 microM concentration. IC90 (compound concentration at which 90% or higher inhibition is observed) 5 microM, using high-throughput screen, relaxation inhibition 0%) [Bond 2006]; using molecular beacon assay for topo I to blindly screen a 1990-member small-molecule library and to identify several specific inhibitors of the poxvirus topoisomerase [Bond 2006]; N,N,N-trimethyl-1H-pyridazino[4,3-b][1,4]benzothiazin-3-aminium (IC90 (compound concentration at which 90% or higher inhibition is observed) 100 microM, using high-throughput screen, relaxation inhibition 50%) [Bond 2006]
Inhibitors (-) in Vaccinia virus: phenazine-2,7-diylbis(arsonic acid) (IC90 (compound concentration at which 90% or higher inhibition is observed) 100 microM, using high-throughput screen, relaxation inhibition 50%) [Bond 2006]; [3-[(E)-2-carboxyethenyl]phenyl](dihydroxy)oxoantimonate(2-) (shows significant inhibition of plasmid supercoil relaxation even at 100 nM concentrations. IC90 (compound concentration at which 90% or higher inhibition is observed) 0.1 microM, using high-throughput screen, relaxation inhibition 70%) [Bond 2006]
KM in Vaccinia virus: analysis of kinetic and thermodynamic parameters for strand annealing of purified vaccinia Topo I-DNA covalent complex containing a single-strand overhang, and comparison to the same overhang duplex in the absence of vTopo, overview [Stahley 2010]
Function in Vaccinia virus: the enzyme-DNA covalent adduct is recombinogenic in cells, because the nicked strand downstream of the cleavage site can dissociate and be replaced by another DNA strand, potentially resulting in genome rearrangements if the enzyme executes strand ligation. The enzyme plays an active role in strand exchange, either by altering the kinetics or thermodynamics of DNA strand binding, or by serving as a proofreading gate to prevent ligation of incoming DNA strands containing mismatches. Topo I-mediated strand exchange can be divided into two distinct steps: (1) a strand binding step, which involves replacement of the nicked, base paired DNA strand with a new incoming strand, and (2) a strand ligation step, which results in covalent attachment of the new DNA strand at the vTopo cleavage site. Oscillation between an open and closed state of the covalently bound enzyme is likely important for regulating the number of DNA superhelical turns that are removed during the lifetime of the covalent complex with supercoiled substrates. vTopo also resolves pre-formed Holliday junctions that contain the consensus cleavage sequence, and when recombinantly expressed in Escherichia coli, promotes illegitimate recombination [Stahley 2010]
Localisation in Vaccinia virus: viral nucleocapsid [Shuman 1987, Shaffer 1987]
Variants in Vaccinia virus: D298A (relaxation rate is equivalent to that of the wild-type enzyme in absence and presence of Mg2+) [Krogh 2001]; E124A (relaxation rate is equivalent to that of the wild-type enzyme in absence and presence of Mg2+) [Krogh 2001]; E299A (relaxation rate is equivalent to that of the wild-type enzyme in absence and presence of Mg2+) [Krogh 2001]; F101A (mutant enzyme displayes an aberrant response to magnesium, rate of relaxation is lower by a factor of 4-5 in the presence of 5 mM magnesium than in its absence, the rate of relaxation in presence of NaCl plus magnesium is reduced by a factor of 10.20 compared to wild-type enzyme, affinity for 60-bp duplex is 8fold lower than that of wild-type enzyme) [Krogh 2001]; F297A (relaxation rate is equivalent to that of the wild-type enzyme in absence and presence of Mg2+) [Krogh 2001]; F88A (mutant enzyme displayes an aberrant response to magnesium, rate of relaxation is lower by a factor of 4-5 in the presence of 5 mM magnesium than in its absence, the rate of relaxation in presence of NaCl plus magnesium is reduced by a factor of 10-20 compared to wild-type enzyme, affinity for 60-bp duplex is 3fold lower than that of wild-type enzyme) [Krogh 2001]; K104A (relaxation rate is equivalent to that of the wild-type enzyme in absence and presence of Mg2+) [Krogh 2001]; K107A (relaxation rate is equivalent to that of the wild-type enzyme in absence and presence of Mg2+) [Krogh 2001]; K108A (relaxation rate is equivalent to that of the wild-type enzyme in absence and presence of Mg2+) [Krogh 2001]; K220A (supercoil relaxation by mutant enzyme in presence of NaCl and no divalent cation is slower by a factor of 5 than relaxation by wild-type enzyme, mutant enzyme is inhibited by including Mg2+ with NaCl, rate of relaxation in presence of NaCl plus Mg2+ is reduced by 20fold compared to wild-type enzyme) [Krogh 2001]; K220H (supercoil relaxation by mutant enzyme in presence of NaCl and no divalent cation is slower by a factor of 5 than relaxation by wild-type enzyme, mutant enzyme is inhibited by including Mg2+ with NaCl, rate of relaxation in presence of NaCl plus Mg2+ is reduced by 40fold compared to wild-type enzyme) [Krogh 2001]; K220Q (supercoil relaxation by mutant enzyme in presence of NaCl and no divalent cation is slower by a factor of 5 than relaxation by wild-type enzyme, mutant enzyme is inhibited by including Mg2+ with NaCl, rate of relaxation in presence of NaCl plus Mg2+ is reduced by 40fold compared to wild-type enzyme) [Krogh 2001]
Variants in Vaccinia virus: K220R (supercoil relaxation by mutant enzyme in presence of NaCl and no divalent cation is slower by a factor of 2 than relaxation by wild-type enzyme, neither stimulated nor inhibited by Mg2+, rate of relaxation in presence of NaCl plus Mg2+ is reduced by 8fold compared to wild-type enzyme) [Krogh 2001]; N103A (relaxation rate is equivalent to that of the wild-type enzyme in absence and presence of Mg2+) [Krogh 2001]; N228A (relaxation of supercoiled DNA in presence of NaCl and no divalent cation is slower by a factor of 8 than relaxation by the wild-type enzyme) [Krogh 2001]; N228D (relaxation of supercoiled DNA in presence of NaCl and no divalent cation is slower by a factor of 40 than relaxation by the wild-type enzyme, mutant enzyme is inhibited by Mg2+, oligonucleotide cleavage is slower than that of wild-type enzyme by a factor of 200) [Krogh 2001]; N228Q (relaxation of supercoiled DNA in presence of NaCl and no divalent cation is slower by a factor of 5 than relaxation by the wild-type enzyme, not stimulated by including magnesium with NaCl) [Krogh 2001]; N228S (relaxation of supercoiled DNA in presence of NaCl and no divalent cation is slower by a factor of 2 than relaxation by the wild-type enzyme) [Krogh 2001]; N99A (relaxation rate is equivalent to that of the wild-type enzyme in absence and presence of Mg2+) [Krogh 2001]; Q116A (relaxation rate is equivalent to that of the wild-type enzyme in absence and presence of Mg2+) [Krogh 2001]; R90A (relaxation rate is equivalent to that of the wild-type enzyme in absence and presence of Mg2+) [Krogh 2001]; R97A (relaxation rate is equivalent to that of the wild-type enzyme in absence and presence of Mg2+) [Krogh 2001]; S204A (mutant protein relaxes supercoiled DNA slowly and is strongly inhibited in the presence of salt plus magnesium, the rate of single-turnover religation by covalently bound S204N is indistinguishable from wild-type within the limits of the assay) [Krogh 2001]; T296A (relaxation rate is equivalent to that of the wild-type enzyme in absence and presence of Mg2+) [Krogh 2001]; modification of vaccinia topoisomerase I at the active site tyrosine (position 274) with several tyrosine analogues. These analogues have varied steric, electronic, and stereochemical features to permit assessment of those structural elements required to support topoisomerase function. Eleven tyrosine analogues are successfully incorporated into the active site of vaccinia topoisomerase I. It is found that only tyrosine analogues having the phenolic -OH group in the normal position relative to the protein backbone are active. Modifications that replace the nucleophilic tyrosine OH group with NH2, SH, or I groups or that changed the orientation of the nucleophilic OH group essentially eliminate topoisomerase I function [Gao 2005]
Variants in Vaccinia virus: Y274F (vaccinia topoisomerase mutant, lacks active site tyrosine nucleophile but binds to DNA containing specific recognition sequence, like wild type vTopo) [Bond 2006]
Subunits in Vaccinia virus: x * 32000, SDS-PAGE [Shuman 1987]; monomer (1 * 33000, SDS-PAGE) [Shuman 1988]; monomer [Gellert 1981]; monomer (1 * 30000, SDS-PAGE) [Shaffer 1987]
Molecular weight in Vaccinia virus: 32000 Da (x * 32000, SDS-PAGE) [Shuman 1987]; 31000-33000 Da (glycerol density gradient centrifugation, gel filtration) [Shuman 1988, Shaffer 1987]; 33000 Da (1 * 33000, SDS-PAGE) [Shuman 1988]; 30000 Da (1 * 30000, SDS-PAGE) [Shaffer 1987]
pH optimum in Vaccinia virus: 8 (assay at) [Stahley 2010]
Temperature optimum in Vaccinia virus: 37 °C (assay at) [Stahley 2010]
Thermal stability in Vaccinia virus: 30-55 °C (5 min, stable) [Shuman 1988]; 65 °C (partial inactivation) [Shuman 1988]; 75 °C (5 min, inactivated) [Shuman 1988]
Cloning in Vaccinia virus: expression in Escherichia coli under the control of a bacteriophage T7 promoter [Shuman 1988]
Application in Vaccinia virus: drug development (potential target for drug treatment against smallpox and molluscum contagiosum virus) [Bond 2006]
Names used in Vaccinia virus: DNA topoisomerase IB [Kwon 2004, Tian 2004]; vTopo [Kwon 2004, Nagarajan 2007, Stahley 2010]; type IB topoisomerase [Gao 2005]; Vaccinia DNA topoisomerase I [Nagarajan 2007]; DNA topoisomerase [Bond 2006]; vTopo (closely related to the human type I topoisomerase (hTopo)) [Bond 2006]; DNA topoisomerase type I [Stahley 2010]; Topo I [Stahley 2010]; Type I DNA topoisomerase [Stahley 2010]

References:
[Shuman 1987] Shuman, S.; Moss, B. Identification of a vaccinia virus gene encoding a type I DNA topoisomerase (1987), Proc. Natl. Acad. Sci. USA, 84, 7478-7482.
[Shuman 1988] Shuman, S.; Golder, M.; Moss, B. Characterization of vaccinia virus DNA topoisomerase I expressed in Escherichia coli (1988), J. Biol. Chem., 263, 16401-16407.
[Gellert 1981] Gellert, M. DNA topoisomerases (1981), Annu. Rev. Biochem., 50, 879-910.
[Andersen 1996] Andersen, A.H.; Bendixen, C.; Westergaard, O. DNA topoisomerases (1996), DNA Replication in eucaryotic cells, Cold Spring Harbor Laboratory Press, , 587-617.
[Shaffer 1987] Shaffer, R.; Traktman, P. Vaccinia virus encapsidates a novel topoisomerase with the properties of a eucaryotic type I enzyme (1987), J. Biol. Chem., 262, 9309-9315.
[Krogh 2001] Krogh, B.O.; Shuman, S. Vaccinia topoisomerase mutants illuminate conformational changes during closure of the protein clamp and assembly of a functional active site (2001), J. Biol. Chem., 276, 36091-36099.
[Perry 2002] Perry, K.; Mondragon, A. Biochemical characterization of an invariant histidine involved in Escherichia coli DNA topoisomerase I catalysis (2002), J. Biol. Chem., 277, 13237-13245.
[Feinberg 1999] Feinberg, H.; Lima, C.D.; Mondragon, A. Conformational changes in E. coli DNA topoisomerase I (1999), Nat. Struct. Biol., 6, 918-922.
[Mondragon 1999] Mondragon, A.; DiGate, R. The structure of Escherichia coli DNA topoisomerase III (1999), Structure, 7, 1373-1383.
[Kwon 2004] Kwon, K.; Nagarajan, R.; Stivers, J.T. Ribonuclease activity of vaccinia DNA topoisomerase IB: kinetic and high-throughput inhibition studies using a robust continuous fluorescence assay (2004), Biochemistry, 43, 14994-15004.
[Gao 2005] Gao, R.; Zhang, Y.; Choudhury, A.K.; Dedkova, L.M.; Hecht, S.M. Analogues of vaccinia virus DNA topoisomerase I modified at the active site tyrosine (2005), J. Am. Chem. Soc., 127, 3321-3331.
[Kamau 2004] Kamau, E.; Grove, A. Fluoroquinolone-dependent DNA supercoiling by Vaccinia topoisomerase I (2004), J. Mol. Biol., 342, 479-487.
[Tian 2004] Tian, L.; Claeboe, C.D.; Hecht, S.M.; Shuman, S. Remote phosphate contacts trigger assembly of the active site of DNA topoisomerase IB (2004), Structure, 12, 31-40.
[Nagarajan 2007] Nagarajan, R.; Stivers, J.T. Unmasking Anticooperative DNA-binding interactions of vaccinia DNA topoisomerase I (2007), Biochemistry, 46, 192-199.
[Crisona 2006] Crisona, N.J.; Cozzarelli, N.R. Alteration of Escherichia coli topoisomerase IV conformation upon enzyme binding to positively supercoiled DNA (2006), J. Biol. Chem., 281, 18927-18932.
[Changela 2007] Changela, A.; DiGate, R.J.; Mondragon, A. Structural studies of E. coli topoisomerase III-DNA complexes reveal a novel type IA topoisomerase-DNA conformational intermediate (2007), J. Mol. Biol., 368, 105-118.
[Bond 2006] Bond, A.; Reichert, Z.; Stivers, J.T. Novel and specific inhibitors of a poxvirus type I topoisomerase (2006), Mol. Pharmacol., 69, 547-557.
[Strahs 2006] Strahs, D.; Zhu, C.X.; Cheng, B.; Chen, J.; Tse-Dinh, Y.C. Experimental and computational investigations of Ser10 and Lys13 in the binding and cleavage of DNA substrates by Escherichia coli DNA topoisomerase I (2006), Nucleic Acids Res., 34, 1785-1797.
[Cheng 2009] Cheng, B.; Annamalai, T.; Sorokin, E.; Abrenica, M.; Aedo, S.; Tse-Dinh, Y.C. Asp-to-Asn substitution at the first position of the DxD TOPRIM motif of recombinant bacterial topoisomerase I is extremely lethal to E. coli (2009), J. Mol. Biol., 385, 558-567.
[Sorokin 2008] Sorokin, E.P.; Cheng, B.; Rathi, S.; Aedo, S.J.; Abrenica, M.V.; Tse-Dinh, Y.C. Inhibition of Mg2+ binding and DNA religation by bacterial topoisomerase I via introduction of an additional positive charge into the active site region (2008), Nucleic Acids Res., 36, 4788-4796.
[Annamalai 2009] Annamalai, T.; Dani, N.; Cheng, B.; Tse-Dinh, Y.C. Analysis of DNA relaxation and cleavage activities of recombinant Mycobacterium tuberculosis DNA topoisomerase I from a new expression and purification protocol (2009), BMC Biochem., 10, 18.
[Stahley 2010] Stahley, M.R.; Stivers, J.T. Mechanism and specificity of DNA strand exchange catalyzed by vaccinia DNA topoisomerase type I (2010), Biochemistry, 49, 2786-2795.
[Narula 2011] Narula, G.; Annamalai, T.; Aedo, S.; Cheng, B.; Sorokin, E.; Wong, A.; Tse-Dinh, Y.C. The strictly conserved Arg-321 residue in the active site of Escherichia coli topoisomerase I plays a critical role in DNA rejoining (2011), J. Biol. Chem., 286, 18673-18680.
[Zhang 2011] Zhang, Z.; Cheng, B.; Tse-Dinh, Y.C. Crystal structure of a covalent intermediate in DNA cleavage and rejoining by Escherichia coli DNA topoisomerase I (2011), Proc. Natl. Acad. Sci. USA, 108, 6939-6944.
[Xu 2011] Xu, X.; Leng, F. A rapid procedure to purify Escherichia coli DNA topoisomerase I (2011), Protein Expr. Purif., 77, 214-219.
[Terekhova 2013] Terekhova, K.; Marko, J.F.; Mondragon, A. Studies of bacterial topoisomerases I and III at the single-molecule level (2013), Biochem. Soc. Trans., 41, 571-575.
[Lu 2011] Lu, J.; Wang, W.; Tan, G.; Landry, A.P.; Yi, P.; Si, F.; Ren, Y.; Ding, H. Escherichia coli topoisomerase I is an iron and zinc binding protein (2011), Biometals, 24, 729-736.
[Cheng 2014] Cheng, Z.; Tan, G.; Wang, W.; Su, X.; Landry, A.P.; Lu, J.; Ding, H. Iron and zinc binding activity of Escherichia coli topoisomerase I homolog YrdD (2014), Biometals, 27, 229-236.
[Liu 2011b] Liu, I.F.; Sutherland, J.H.; Cheng, B.; Tse-Dinh, Y.C. Topoisomerase I function during Escherichia coli response to antibiotics and stress enhances cell killing from stabilization of its cleavage complex (2011), J. Antimicrob. Chemother., 66, 1518-1524.
[Terekhova 2012] Terekhova, K.; Gunn, K.H.; Marko, J.F.; Mondragon, A. Bacterial topoisomerase I and topoisomerase III relax supercoiled DNA via distinct pathways (2012), Nucleic Acids Res., 40, 10432-10440.
[Narula 2012] Narula, G.; Tse-Dinh, Y.C. Residues of E. coli topoisomerase I conserved for interaction with a specific cytosine base to facilitate DNA cleavage (2012), Nucleic Acids Res., 40, 9233-9243.
[Tiwari 2016] Tiwari, P.B.; Chapagain, P.P.; Banda, S.; Darici, Y.; Ueren, A.; Tse-Dinh, Y.C. Characterization of molecular interactions between Escherichia coli RNA polymerase and topoisomerase I by molecular simulations (2016), FEBS Lett., 590, 2844-2851 .
[Ranjan 2017] Ranjan, N.; Story, S.; Fulcrand, G.; Leng, F.; Ahmad, M.; King, A.; Sur, S.; Wang, W.; Tse-Dinh, Y.C.; Arya, D.P. Selective inhibition of Escherichia coli RNA and DNA topoisomerase I by Hoechst 33258 derived mono- and bisbenzimidazoles (2017), J. Med. Chem., 60, 4904-4922 .